Reaction: Unknown + oseltamivir acid = oseltamivir + H2O
Not balanced or not checked.
Compounds:
- Unknown (MNXM1104963; sabiorkM:7)
- oseltamivir acid (MNXM159091; chebi:73139), C14H24N2O4, charge 0, SMILES CCC(CC)O[C@@H]1C=C(C(=O)O)C[C@H](N)[C@H]1NC(C)=O
- oseltamivir (MNXM65878; chebi:7798), C16H28N2O4, charge 0, SMILES CCOC(=O)C1=C[C@@H](OC(CC)CC)[C@H](NC(C)=O)[C@@H](N)C1
- H2O (WATER; mnx:WATER), H2O, charge 0, SMILES [H]O[H]

The same reaction in each source database:
- SABIO-RK: H2O + Oseltamivir = Unknown + Oseltamivir carboxylate

Names: carboxylesterase
EC numbers: 3.1.1.1 (carboxylesterase)
Source identifiers: SABIO-RK 12022
MetaNetX MNXR131013
